A biosynthetic gene cluster
Organism: Nostoc sp. UIC 10607 (NCBI taxon 3045935)
Biosynthetic class: NRPS, Type I; PKS, Type I
Locus: OR166438, positions 1-3424. Evidence linking the locus to the compound: Correlation of genomic and metabolomic data [doi:10.1021/acs.jnatprod.4c01445]
Annotation: completeness unknown, quality questionable.

References: doi:10.1021/acs.jnatprod.4c01445

This cluster makes menominin A, menominin B (MIBiG BGC0003347).

Compounds
- menominin A: C30H47NO6, 517.3403 Da; SMILES CCCCCC[C@H](CCCC[C@@H](O)[C@H](C)C(O[C@H](C(N[C@H]1CC2=CC=CC=C2)=O)[C@H](C)CC)=O)OC1=O; bioactivity: Cytotoxicity; structure evidence: Mass spectrometry [doi:10.1021/acs.jnatprod.4c01445]
- menominin B: C29H45NO6 , 503.3247 Da; SMILES CCCCCC[C@H](CCCC[C@@H](O)[C@H](C)C(O[C@H](C(N[C@H]1CC2=CC=CC=C2)=O)C(C)C)=O)OC1=O; bioactivity: Cytotoxicity; structure evidence: Mass spectrometry [doi:10.1021/acs.jnatprod.4c01445]